Curated chemical-gene interactions, Comparative Toxicogenomics Database
Organism: Mus musculus

The compound results in increased expression of mRNA:
- Hspa1a, Hspa1b (PMID 40300100)

The compound results in increased expression of protein:
- Hspa1b (PMID 40300100)

The compound results in increased activity of protein:
- Rac1 (PMID 40300100)

Interactions in context:
- ADH1 protein results in increased reduction of the compound (PMID 16289176)
- AKR1A1 protein results in increased reduction of the compound (PMID 16289176)
- pyrazole inhibits the reaction [AKR1A1 protein results in increased reduction of the compound] (PMID 16289176)
- AKR7A5 protein results in decreased susceptibility to the compound analog (PMID 24590062)
- HSPA1B protein results in increased susceptibility to the compound (PMID 40300100)

Effects on cell and tissue processes:
- the compound results in increased negative regulation of hematopoietic progenitor cell differentiation, in Bone Marrow, Stem Cells (PMID 34624356)
- the compound results in increased positive regulation of CD4-positive, alpha-beta T cell differentiation, in CD4-Positive T-Lymphocytes (PMID 34624356)
- the compound results in increased positive regulation of CD8-positive, alpha-beta T cell differentiation, in CD8-Positive T-Lymphocytes (PMID 34624356)
- the compound results in increased positive regulation of endothelial microparticle formation, in Plasma, Cell-Derived Microparticles (PMID 40300100)
- the compound results in increased positive regulation of heterotypic cell-cell adhesion, in Blood Platelets, Leukocytes (PMID 34624356)
- the compound results in increased positive regulation of vascular permeability, in Heart, Microvessels, Endothelial Cells, Cells, Cultured (PMID 40300100)
- the compound results in increased positive regulation of vascular permeability, in Endothelial Cells (PMID 40300100)
- tanespimycin inhibits the reaction [the compound results in increased positive regulation of vascular permeability], in Heart, Microvessels, Endothelial Cells, Cells, Cultured (PMID 40300100)
- Y 27632 inhibits the reaction [the compound results in increased positive regulation of vascular permeability], in Heart, Microvessels, Endothelial Cells, Cells, Cultured (PMID 40300100)

Compound: muconaldehyde (MeSH C034476)
